SUMF2: pathway-derived functional interactions
Reactome functional interaction network. Organism: Homo sapiens.

- SUMF2 inhibits (-) [inhibition] ARSA, ARSB, ARSD, ARSF, ARSG, ARSH, ARSI, ARSJ, ARSK, ARSL, STS.
- SUMF2 is functionally linked, without direction, to [same complex, same reaction, shared input] SUMF1.